Brimonidine Tartrate
Canis lupus familiaris, Comparative Toxicogenomics Database, MeSH D000068438

Effects on cell and tissue processes:
- Yohimbine affects the reaction [Brimonidine Tartrate results in decreased glomerular filtration], in Kidney (PMID 17195055)
- Brimonidine Tartrate inhibits the reaction [ADA results in increased lipid catabolic process], in Adipocytes (PMID 7910434)
- Brimonidine Tartrate affects regulation of blood pressure, in Cardiovascular System (PMID 17195055)
- Yohimbine inhibits the reaction [Brimonidine Tartrate affects regulation of blood pressure], in Cardiovascular System (PMID 17195055)
- Brimonidine Tartrate results in decreased regulation of heart rate, in Cardiovascular System (PMID 17195055)
- Yohimbine inhibits the reaction [Brimonidine Tartrate results in decreased regulation of heart rate], in Cardiovascular System (PMID 17195055)
- Brimonidine Tartrate results in increased renal sodium excretion, in Kidney (PMID 17195055)
- Yohimbine inhibits the reaction [Brimonidine Tartrate results in increased renal sodium excretion], in Kidney (PMID 17195055)
